MNXR119319: 4-sulfanylbutanoate:NAD+ oxidoreductase

Reaction: NADH (MNXM10) + 4,4'-disulfanyldibutanoate (MNXM148651) + H(+) (MNXM1) = 2 4-sulfanylbutanoate (MNXM147831) + NAD(+) (MNXM8)
Mass and charge balanced.
Compounds:
- NADH (MNXM10; chebi:57945), C21H27N7O14P2, charge -2, SMILES NC(=O)C1=CN([C@@H]2O[C@H](COP(=O)([O-])OP(=O)([O-])OC[C@H]3O[C@@H](N4C=NC5=C4N=CN=C5N)[C@H](O)[C@@H]3O)[C@@H](O)[C@H]2O)C=CC1
- 4,4'-disulfanyldibutanoate (MNXM148651; chebi:138359), C8H12O4S2, charge -2, SMILES O=C([O-])CCCSSCCCC(=O)[O-]
- H(+) (MNXM1; mnx:PROTON), H, charge 1, SMILES [H+]
- 4-sulfanylbutanoate (MNXM147831; chebi:138358), C4H7O2S, charge -1, SMILES O=C([O-])CCCS
- NAD(+) (MNXM8; chebi:57540), C21H26N7O14P2, charge -1, SMILES NC(=O)C1=CC=C[N+]([C@@H]2O[C@H](COP(=O)([O-])OP(=O)([O-])OC[C@H]3O[C@@H](N4C=NC5=C4N=CN=C5N)[C@H](O)[C@@H]3O)[C@@H](O)[C@H]2O)=C1
EC numbers: 1.8.1.20 (4,4'-dithiodibutanoate disulfide reductase)

The same reaction in each source database:
- KEGG R11876 (4-sulfanylbutanoate:NAD+ oxidoreductase): 2 4-Sulfanylbutanoate + NAD+ <=> 4,4'-Disulfanediyldibutanoate + NADH + H+
- MetaCyc RXN-15367: 2 4-sulfanylbutanoate + NAD+ <= 4,4'-disulfanediyldibutanoate + NADH + H+
- Rhea 54804: 2 4-sulfanylbutanoate + NAD(+) = 4,4'-disulfanyldibutanoate + NADH + H(+)
- ModelSEED rxn45518: NAD + 2 4-mercaptobutanoate = NADH + H+ + 3-carboxypropyl disulfide
